Oxytocin
Type: protein
Organism: Homo sapiens
Identifier: P01178-PRO_0000020495
Protein name: Oxytocin-neurophysin 1 proprotein

Curated causal relations that act on it:
1. Neurophysin 1 (Oxytocin-neurophysin 1 proprotein) up-regulates the quantity of Oxytocin by binding.
  Evidence (PMID 9511957; Homo sapiens, pituitary gland cell line): Neurophysins I and II (NPI and NPII) serve in the neurosecretory granules of the posterior pituitary as carrier proteins for the neurophyseal hormones oxytocin (OT) and vasopressin (VP), respectively, until the latter are released into blood.
2. CPE (Carboxypeptidase E) up-regulates the activity of Oxytocin by cleavage.
  Evidence (PMID 25767437; Homo sapiens): First, OT preprohormone is produced, that will be cleaved and matured by successive enzymes. The OT gene encodes for the Pre-Pro-OT-Neurophysin I (pre-pro-hormone), which is cleaved by different enzymes to give rise to different OT intermediate forms and to the Neurophysin I, and finally to the mature amidated form that is released (Figure 2).
3. PAM (Peptidyl-glycine alpha-amidating monooxygenase) up-regulates the activity of Oxytocin by cleavage.
  Evidence (PMID 23084901; Homo sapiens): Nevertheless, overall the results of this study show that peptide sequence recognition is an important aspect of the interactions of the prohormone substrates prooxytocin (3d) and procalcitonin (7e) with PAM, which is mirrored in the potency of analogous peptidomimetic glycolate inhibitors of the enzyme.
4. PCSK2 (Neuroendocrine convertase 2) up-regulates the quantity of Oxytocin by cleavage.
  Evidence (PMID 11690596; Homo sapiens, hypophysis): Oxytocin-extended form is further cleaved by enzymatic activity to yield the nine-amino-acid active peptide, OT. The proteolysis may involve several pro-hormone convertases, convertase 2 (PC2) (20p11-1-11.2) and convertase 5 (PC5) (9q21.3) (Gabreels et al 1998). Both enzymes are found in OT neurosecretory vesicles and are a part of a family of subtilisen/kexinlike convertases (Seidah et al 1994). It is a product of the OT gene located at human gene locus 20p13 (Rao et al 1992). The processing cascade results in the production of neurophysin I and OT extended form (OT-X), which is OT with a C-terminal, three-amino-acid extension.
5. PCSK5 (Proprotein convertase subtilisin/kexin type 5) up-regulates the quantity of Oxytocin by cleavage.
  Evidence (PMID 11690596; Homo sapiens, hypophysis): Oxytocin-extended form is further cleaved by enzymatic activity to yield the nine-amino-acid active peptide, OT. The proteolysis may involve several pro-hormone convertases, convertase 2 (PC2) (20p11-1-11.2) and convertase 5 (PC5) (9q21.3) (Gabreels et al 1998). Both enzymes are found in OT neurosecretory vesicles and are a part of a family of subtilisen/kexinlike convertases (Seidah et al 1994). It is a product of the OT gene located at human gene locus 20p13 (Rao et al 1992). The processing cascade results in the production of neurophysin I and OT extended form (OT-X), which is OT with a C-terminal, three-amino-acid extension.
6. LNPEP (Leucyl-cystinyl aminopeptidase) destabilizes Oxytocin by cleavage.
  Evidence (PMID 25767437; Homo sapiens): It has been shown that the steady state of the mature OT form can be controlled by an oxytocinase (P-LAP) that is produced in periphery and centrally by the OT-magnocellular neurons. Noticeably, P-LAP is also expressed in parvocellular OT neurons and in other brain structures  The OT intermediate forms are produced from E16.5 (see above) but the mature amidated OT form is detected only from birth. The released mature form is then degraded by an oxytocinase (PLAP)